SPANXC (Homo sapiens): relations recorded in Comparative Toxicogenomics Database
Gene-to-gene relations here were derived automatically, often by joining two papers through a shared chemical. They need not mean that one gene acts on the other.

SPANXC has its expression controlled by NOG [PMID 27188386].
SPANXC is affected by Resveratrol [PMID 23557933]; aflatoxin B1 [PMID 32234424]; benzo[a]pyrene [PMID 27901495, 32234424]; copper(II) sulfate [PMID 19549813]; dorsomorphin [PMID 27188386]; mercury dibromide [PMID 26272509, 27188386]; methylmercury chloride [PMID 28001369]; p-chloromercuribenzoic acid [PMID 26272509]; perfluorononanoic acid [PMID 32588087]; phenylmercury acetate [PMID 26272509, 27188386]; valproic acid [PMID 28001369].